A biochemical reaction

Equation:
3'-Phosphoadenylyl sulfate + Petromyzonol <=> Adenosine 3',5'-bisphosphate + Petromyzonol 24-sulfate

Compounds:
* 3'-Phosphoadenylyl sulfate (C00053, C10H15N5O13P2S)
* Adenosine 3',5'-bisphosphate (C00054, C10H15N5O10P2)
* Petromyzonol (C16258, C24H42O4)
* Petromyzonol 24-sulfate (C16259, C24H42O7S)

Substrate-product pairs:
* 3'-Phosphoadenylyl sulfate / Adenosine 3',5'-bisphosphate (RC00007)
* Petromyzonol / Petromyzonol 24-sulfate (RC00134)

This reaction is 3'-phosphoadenylyl-sulfate:5alpha-cholan-3alpha,7alpha,12alpha,24-tetrol sulfotransferase.
KEGG reaction R07797

Enzymes:
* petromyzonol sulfotransferase (EC 2.8.2.31)

Cross-references:
* RHEA: 17000
